Relations of Homo sapiens PRKAB1 in INOH, through Pathway Commons
Pathway Commons derived these pairs by rule from the database's reactions. Any PMIDs belong to those reactions, and may not test the pair. Where INOH names a whole class, such as kinases, every member is listed, tested or not.

PRKAB1 changes the state of AKT1 [PMID 13678960, 15996891, 16303314]; AKT2 [PMID 13678960, 15996891, 16303314]; AKT3 [PMID 13678960, 15996891, 16303314].
PRKAB1 controls phosphorylation of AKT1 [PMID 15996891, 16303314]; AKT2 [PMID 15996891, 16303314]; AKT3 [PMID 15996891, 16303314]; TSC2 [PMID 14651849, 15780592, 17097148, 17277771, 17386266, 18466115 and 1 more].